Ribonucleotides (part 3 of 4)
Homo sapiens, Comparative Toxicogenomics Database, MeSH D012265

- NCAPG2 protein binds to Ribonucleotides (PMID 30528433)
- NCBP1 protein binds to Ribonucleotides (PMID 30528433)
- NCBP3 protein binds to Ribonucleotides (PMID 30528433)
- NCL protein binds to Ribonucleotides (PMID 30528433)
- NCOA5 protein binds to Ribonucleotides (PMID 30528433)
- NEFL protein binds to Ribonucleotides (PMID 30528433)
- NEFM protein binds to Ribonucleotides (PMID 30528433)
- NELFE protein binds to Ribonucleotides (PMID 30528433)
- NEMF protein binds to Ribonucleotides (PMID 30528433)
- NF1 protein binds to Ribonucleotides (PMID 30528433)
- NFX1 protein binds to Ribonucleotides (PMID 30528433)
- NFXL1 protein binds to Ribonucleotides (PMID 30528433)
- NGDN protein binds to Ribonucleotides (PMID 30528433)
- NGRN protein binds to Ribonucleotides (PMID 30528433)
- NHERF1 protein binds to Ribonucleotides (PMID 30528433)
- NHP2 protein binds to Ribonucleotides (PMID 30528433)
- NIFK protein binds to Ribonucleotides (PMID 30528433)
- NIP7 protein binds to Ribonucleotides (PMID 30528433)
- NIPBL protein binds to Ribonucleotides (PMID 30528433)
- NKAP protein binds to Ribonucleotides (PMID 30528433)
- NKRF protein binds to Ribonucleotides (PMID 30528433)
- NKTR protein binds to Ribonucleotides (PMID 30528433)
- NLE1 protein binds to Ribonucleotides (PMID 30528433)
- NMD3 protein binds to Ribonucleotides (PMID 30528433)
- NMT1 protein binds to Ribonucleotides (PMID 30528433)
- sodium arsenite inhibits the reaction [NMT1 protein binds to Ribonucleotides] (PMID 30528433)
- NNT protein binds to Ribonucleotides (PMID 30528433)
- NOA1 protein binds to Ribonucleotides (PMID 30528433)
- NOB1 protein binds to Ribonucleotides (PMID 30528433)
- NOC2L protein binds to Ribonucleotides (PMID 30528433)
- NOC3L protein binds to Ribonucleotides (PMID 30528433)
- NOC4L protein binds to Ribonucleotides (PMID 30528433)
- NOL10 protein binds to Ribonucleotides (PMID 30528433)
- NOL11 protein binds to Ribonucleotides (PMID 30528433)
- NOL12 protein binds to Ribonucleotides (PMID 30528433)
- NOL6 protein binds to Ribonucleotides (PMID 30528433)
- NOL7 protein binds to Ribonucleotides (PMID 30528433)
- NOL8 protein binds to Ribonucleotides (PMID 30528433)
- NOL9 protein binds to Ribonucleotides (PMID 30528433)
- NOLC1 protein binds to Ribonucleotides (PMID 30528433)
- NOM1 protein binds to Ribonucleotides (PMID 30528433)
- NOMO1 protein binds to Ribonucleotides (PMID 30528433)
- NONO protein binds to Ribonucleotides (PMID 30528433)
- sodium arsenite promotes the reaction [NONO protein binds to Ribonucleotides] (PMID 30528433)
- NOP10 protein binds to Ribonucleotides (PMID 30528433)
- NOP14 protein binds to Ribonucleotides (PMID 30528433)
- NOP16 protein binds to Ribonucleotides (PMID 30528433)
- NOP2 protein binds to Ribonucleotides (PMID 30528433)
- NOP53 protein binds to Ribonucleotides (PMID 30528433)
- NOP56 protein binds to Ribonucleotides (PMID 30528433)
- NOP58 protein binds to Ribonucleotides (PMID 30528433)
- NOP9 protein binds to Ribonucleotides (PMID 30528433)
- NOSIP protein binds to Ribonucleotides (PMID 30528433)
- NOVA2 protein binds to Ribonucleotides (PMID 30528433)
- NPC1 protein binds to Ribonucleotides (PMID 30528433)
- NPM1 protein binds to Ribonucleotides (PMID 30528433)
- NPM3 protein binds to Ribonucleotides (PMID 30528433)
- NPTN protein binds to Ribonucleotides (PMID 30528433)
- NSA2 protein binds to Ribonucleotides (PMID 30528433)
- NSRP1 protein binds to Ribonucleotides (PMID 30528433)
- NSUN2 protein binds to Ribonucleotides (PMID 30528433)
- NSUN4 protein binds to Ribonucleotides (PMID 30528433)
- NSUN5 protein binds to Ribonucleotides (PMID 30528433)
- NTPCR protein binds to Ribonucleotides (PMID 30528433)
- NUDC protein binds to Ribonucleotides (PMID 30528433)
- NUDT16L1 protein binds to Ribonucleotides (PMID 30528433)
- NUDT21 protein binds to Ribonucleotides (PMID 30528433)
- NUFIP1 protein binds to Ribonucleotides (PMID 30528433)
- NUFIP2 protein binds to Ribonucleotides (PMID 30528433)
- NUMA1 protein binds to Ribonucleotides (PMID 30528433)
- NUP155 protein binds to Ribonucleotides (PMID 30528433)
- NUP160 protein binds to Ribonucleotides (PMID 30528433)
- NUP188 protein binds to Ribonucleotides (PMID 30528433)
- NUP205 protein binds to Ribonucleotides (PMID 30528433)
- NUP210 protein binds to Ribonucleotides (PMID 30528433)
- NUP42 protein binds to Ribonucleotides (PMID 30528433)
- NUP93 protein binds to Ribonucleotides (PMID 30528433)
- NUP98 protein binds to Ribonucleotides (PMID 30528433)
- NUSAP1 protein binds to Ribonucleotides (PMID 30528433)
- NVL protein binds to Ribonucleotides (PMID 30528433)
- NXF1 protein binds to Ribonucleotides (PMID 30528433)
- OAS3 protein binds to Ribonucleotides (PMID 30528433)
- OASL protein binds to Ribonucleotides (PMID 30528433)
- ODF2 protein binds to Ribonucleotides (PMID 30528433)
- OLA1 protein binds to Ribonucleotides (PMID 30528433)
- OTUD4 protein binds to Ribonucleotides (PMID 30528433)
- OTUD6B protein binds to Ribonucleotides (PMID 30528433)
- OXA1L protein binds to Ribonucleotides (PMID 30528433)
- P4HB protein binds to Ribonucleotides (PMID 30528433)
- PA2G4 protein binds to Ribonucleotides (PMID 30528433)
- PABPC1 protein binds to Ribonucleotides (PMID 30528433)
- PABPC4 protein binds to Ribonucleotides (PMID 30528433)
- PABPC4L protein binds to Ribonucleotides (PMID 30528433)
- PABPN1 protein binds to Ribonucleotides (PMID 30528433)
- PAF1 protein binds to Ribonucleotides (PMID 30528433)
- PAGE1 protein binds to Ribonucleotides (PMID 30528433)
- PAICS protein binds to Ribonucleotides (PMID 30528433)
- PAK1IP1 protein binds to Ribonucleotides (PMID 30528433)
- PAK2 protein binds to Ribonucleotides (PMID 30528433)
- PAK4 protein binds to Ribonucleotides (PMID 30528433)
- PALLD protein binds to Ribonucleotides (PMID 30528433)
- PAPD5 protein binds to Ribonucleotides (PMID 30528433)
- PARN protein binds to Ribonucleotides (PMID 30528433)
- PARP1 protein binds to Ribonucleotides (PMID 30528433)
- PARP12 protein binds to Ribonucleotides (PMID 30528433)
- PATL1 protein binds to Ribonucleotides (PMID 30528433)
- PCBP1 protein binds to Ribonucleotides (PMID 30528433)
- sodium arsenite inhibits the reaction [PCBP1 protein binds to Ribonucleotides] (PMID 30528433)
- PCBP2 protein binds to Ribonucleotides (PMID 30528433)
- PCBP3 protein binds to Ribonucleotides (PMID 30528433)
- PCM1 protein binds to Ribonucleotides (PMID 30528433)
- PCMT1 protein binds to Ribonucleotides (PMID 30528433)
- PCNT protein binds to Ribonucleotides (PMID 30528433)
- PCYT1A protein binds to Ribonucleotides (PMID 30528433)
- PDAP1 protein binds to Ribonucleotides (PMID 30528433)
- PDCD11 protein binds to Ribonucleotides (PMID 30528433)
- PDCD4 protein binds to Ribonucleotides (PMID 30528433)
- PDCD6 protein binds to Ribonucleotides (PMID 30528433)
- PDCD6IP protein binds to Ribonucleotides (PMID 30528433)
- PDE3A protein binds to Ribonucleotides (PMID 30528433)
- PDIA3 protein binds to Ribonucleotides (PMID 30528433)
- PDIA4 protein binds to Ribonucleotides (PMID 30528433)
- PDIA6 protein binds to Ribonucleotides (PMID 30528433)
- PDLIM5 protein binds to Ribonucleotides (PMID 30528433)
- PDS5A protein binds to Ribonucleotides (PMID 30528433)
- PDZD8 protein binds to Ribonucleotides (PMID 30528433)
- PEBP1 protein binds to Ribonucleotides (PMID 30528433)
- PEF1 protein binds to Ribonucleotides (PMID 30528433)
- PEG10 protein binds to Ribonucleotides (PMID 30528433)
- PELO protein binds to Ribonucleotides (PMID 30528433)
- PELP1 protein binds to Ribonucleotides (PMID 30528433)
- PES1 protein binds to Ribonucleotides (PMID 30528433)
- PFKP protein binds to Ribonucleotides (PMID 30528433)
- PFN1 protein binds to Ribonucleotides (PMID 30528433)
- PFN2 protein binds to Ribonucleotides (PMID 30528433)
- PGD protein binds to Ribonucleotides (PMID 30528433)
- PGK1 protein binds to Ribonucleotides (PMID 30528433)
- PGRMC1 protein binds to Ribonucleotides (PMID 30528433)
- PHF3 protein binds to Ribonucleotides (PMID 30528433)
- PHF5A protein binds to Ribonucleotides (PMID 30528433)
- PHF6 protein binds to Ribonucleotides (PMID 30528433)
- PHGDH protein binds to Ribonucleotides (PMID 30528433)
- PHIP protein binds to Ribonucleotides (PMID 30528433)
- PHRF1 protein binds to Ribonucleotides (PMID 30528433)
- PIEZO1 protein binds to Ribonucleotides (PMID 30528433)
- PIK3R4 protein binds to Ribonucleotides (PMID 30528433)
- PIN4 protein binds to Ribonucleotides (PMID 30528433)
- PINX1 protein binds to Ribonucleotides (PMID 30528433)
- PKM protein binds to Ribonucleotides (PMID 30528433)
- PKP1 protein binds to Ribonucleotides (PMID 30528433)
- PKP3 protein binds to Ribonucleotides (PMID 30528433)
- PLA2G4A protein binds to Ribonucleotides (PMID 30528433)
- PLCB3 protein binds to Ribonucleotides (PMID 30528433)
- PLEC protein binds to Ribonucleotides (PMID 30528433)
- PLIN3 protein binds to Ribonucleotides (PMID 30528433)
- PLIN4 protein binds to Ribonucleotides (PMID 30528433)
- PLRG1 protein binds to Ribonucleotides (PMID 30528433)
- PLS3 protein binds to Ribonucleotides (PMID 30528433)
- PLXDC2 protein binds to Ribonucleotides (PMID 30528433)
- PNN protein binds to Ribonucleotides (PMID 30528433)
- PNO1 protein binds to Ribonucleotides (PMID 30528433)
- PNPT1 protein binds to Ribonucleotides (PMID 30528433)
- PODXL2 protein binds to Ribonucleotides (PMID 30528433)
- POLDIP3 protein binds to Ribonucleotides (PMID 30528433)
- POLR1A protein binds to Ribonucleotides (PMID 30528433)
- POLR1G protein binds to Ribonucleotides (PMID 30528433)
- POLR2A protein binds to Ribonucleotides (PMID 30528433)
- POLR2B protein binds to Ribonucleotides (PMID 30528433)
- POLRMT protein binds to Ribonucleotides (PMID 30528433)
- POP1 protein binds to Ribonucleotides (PMID 30528433)
- POP4 protein binds to Ribonucleotides (PMID 30528433)
- POP7 protein binds to Ribonucleotides (PMID 30528433)
- POR protein binds to Ribonucleotides (PMID 30528433)
- POTEKP protein binds to Ribonucleotides (PMID 30528433)
- PPAN protein binds to Ribonucleotides (PMID 30528433)
- PPAT protein binds to Ribonucleotides (PMID 30528433)
- PPHLN1 protein binds to Ribonucleotides (PMID 30528433)
- PPIA protein binds to Ribonucleotides (PMID 30528433)
- PPIB protein binds to Ribonucleotides (PMID 30528433)
- PPIE protein binds to Ribonucleotides (PMID 30528433)
- PPIG protein binds to Ribonucleotides (PMID 30528433)
- PPIL4 protein binds to Ribonucleotides (PMID 30528433)
- PPM1G protein binds to Ribonucleotides (PMID 30528433)
- PPME1 protein binds to Ribonucleotides (PMID 30528433)
- PPP1CA protein binds to Ribonucleotides (PMID 30528433)
- PPP1CB protein binds to Ribonucleotides (PMID 30528433)
- PPP1R10 protein binds to Ribonucleotides (PMID 30528433)
- PPP2R2A protein binds to Ribonucleotides (PMID 30528433)
- PPP2R5D protein binds to Ribonucleotides (PMID 30528433)
- PPP6R3 protein binds to Ribonucleotides (PMID 30528433)
- PPRC1 protein binds to Ribonucleotides (PMID 30528433)
- PQBP1 protein binds to Ribonucleotides (PMID 30528433)
- PRC1 protein binds to Ribonucleotides (PMID 30528433)
- PRDX1 protein binds to Ribonucleotides (PMID 30528433)
- PRDX2 protein binds to Ribonucleotides (PMID 30528433)
- PRDX4 protein binds to Ribonucleotides (PMID 30528433)
- PRDX6 protein binds to Ribonucleotides (PMID 30528433)
- PREB protein binds to Ribonucleotides (PMID 30528433)
- PRKCSH protein binds to Ribonucleotides (PMID 30528433)
- PRKDC protein binds to Ribonucleotides (PMID 30528433)
- PRKRA protein binds to Ribonucleotides (PMID 30528433)
- PRMT1 protein binds to Ribonucleotides (PMID 30528433)
- PRMT3 protein binds to Ribonucleotides (PMID 30528433)
- PRORP protein binds to Ribonucleotides (PMID 30528433)
- PRP4K protein binds to Ribonucleotides (PMID 30528433)
- PRPF19 protein binds to Ribonucleotides (PMID 30528433)
- PRPF3 protein binds to Ribonucleotides (PMID 30528433)
- PRPF31 protein binds to Ribonucleotides (PMID 30528433)
- PRPF38A protein binds to Ribonucleotides (PMID 30528433)
- PRPF38B protein binds to Ribonucleotides (PMID 30528433)
- PRPF40A protein binds to Ribonucleotides (PMID 30528433)
- PRPF6 protein binds to Ribonucleotides (PMID 30528433)
- PRPF8 protein binds to Ribonucleotides (PMID 30528433)
- PRR14L protein binds to Ribonucleotides (PMID 30528433)
- PRRC2A protein binds to Ribonucleotides (PMID 30528433)
- PRRC2B protein binds to Ribonucleotides (PMID 30528433)
- PRRC2C protein binds to Ribonucleotides (PMID 30528433)
- PRSS23 protein binds to Ribonucleotides (PMID 30528433)
- PSIP1 protein binds to Ribonucleotides (PMID 30528433)
- PSMA7 protein binds to Ribonucleotides (PMID 30528433)
- PSMB1 protein binds to Ribonucleotides (PMID 30528433)
- PSMB5 protein binds to Ribonucleotides (PMID 30528433)
- PSMD2 protein binds to Ribonucleotides (PMID 30528433)
- PSMD3 protein binds to Ribonucleotides (PMID 30528433)
- PSMD6 protein binds to Ribonucleotides (PMID 30528433)
- PSME2 protein binds to Ribonucleotides (PMID 30528433)
- PSPC1 protein binds to Ribonucleotides (PMID 30528433)
- sodium arsenite promotes the reaction [PSPC1 protein binds to Ribonucleotides] (PMID 30528433)
- PTBP1 protein binds to Ribonucleotides (PMID 30528433)
- PTBP2 protein binds to Ribonucleotides (PMID 30528433)
- PTBP3 protein binds to Ribonucleotides (PMID 30528433)
- PTCD1 protein binds to Ribonucleotides (PMID 30528433)
- PTCD2 protein binds to Ribonucleotides (PMID 30528433)
- PTCD3 protein binds to Ribonucleotides (PMID 30528433)
- PTGFRN protein binds to Ribonucleotides (PMID 30528433)
- PTK7 protein binds to Ribonucleotides (PMID 30528433)
- PTPN1 protein binds to Ribonucleotides (PMID 30528433)
- PTPRG protein binds to Ribonucleotides (PMID 30528433)
- PTPRJ protein binds to Ribonucleotides (PMID 30528433)
- PTRH2 protein binds to Ribonucleotides (PMID 30528433)
- PUF60 protein binds to Ribonucleotides (PMID 30528433)
- PUM1 protein binds to Ribonucleotides (PMID 30528433)
- PUM2 protein binds to Ribonucleotides (PMID 30528433)
- PUM3 protein binds to Ribonucleotides (PMID 30528433)
- PURA protein binds to Ribonucleotides (PMID 30528433)
- PURB protein binds to Ribonucleotides (PMID 30528433)
- PUS1 protein binds to Ribonucleotides (PMID 30528433)
- PUS7 protein binds to Ribonucleotides (PMID 30528433)
- PWP2 protein binds to Ribonucleotides (PMID 30528433)
- PYM1 protein binds to Ribonucleotides (PMID 30528433)
- QARS1 protein binds to Ribonucleotides (PMID 30528433)
- QKI protein binds to Ribonucleotides (PMID 30528433)
- QSOX2 protein binds to Ribonucleotides (PMID 30528433)
- QTRT1 protein binds to Ribonucleotides (PMID 30528433)
- R3HCC1 protein binds to Ribonucleotides (PMID 30528433)
- R3HDM1 protein binds to Ribonucleotides (PMID 30528433)
- R3HDM2 protein binds to Ribonucleotides (PMID 30528433)
- RAB10 protein binds to Ribonucleotides (PMID 30528433)
- RAB14 protein binds to Ribonucleotides (PMID 30528433)
- RAB1A protein binds to Ribonucleotides (PMID 30528433)
- RAB1B protein binds to Ribonucleotides (PMID 30528433)
- RAB21 protein binds to Ribonucleotides (PMID 30528433)
- RAB2A protein binds to Ribonucleotides (PMID 30528433)
- RAB3D protein binds to Ribonucleotides (PMID 30528433)
- RAB6A protein binds to Ribonucleotides (PMID 30528433)
- RAB7A protein binds to Ribonucleotides (PMID 30528433)
- RACK1 protein binds to Ribonucleotides (PMID 30528433)
- RADX protein binds to Ribonucleotides (PMID 30528433)
- RALY protein binds to Ribonucleotides (PMID 30528433)
- RAN protein binds to Ribonucleotides (PMID 30528433)
- RANBP1 protein binds to Ribonucleotides (PMID 30528433)
- RANBP10 protein binds to Ribonucleotides (PMID 30528433)
- RANBP2 protein binds to Ribonucleotides (PMID 30528433)
- RANBP3 protein binds to Ribonucleotides (PMID 30528433)
- RARS1 protein binds to Ribonucleotides (PMID 30528433)
- RAVER1 protein binds to Ribonucleotides (PMID 30528433)
- RAVER2 protein binds to Ribonucleotides (PMID 30528433)
- RBBP6 protein binds to Ribonucleotides (PMID 30528433)
- RBFA protein binds to Ribonucleotides (PMID 30528433)
- RBFOX2 protein binds to Ribonucleotides (PMID 30528433)
- RBIS protein binds to Ribonucleotides (PMID 30528433)
- RBM10 protein binds to Ribonucleotides (PMID 30528433)
- RBM12 protein binds to Ribonucleotides (PMID 30528433)
- RBM12B protein binds to Ribonucleotides (PMID 30528433)
- RBM14 protein binds to Ribonucleotides (PMID 30528433)
- RBM15 protein binds to Ribonucleotides (PMID 30528433)
- RBM15B protein binds to Ribonucleotides (PMID 30528433)
- RBM19 protein binds to Ribonucleotides (PMID 30528433)
- RBM20 protein binds to Ribonucleotides (PMID 30528433)
- RBM22 protein binds to Ribonucleotides (PMID 30528433)
- RBM25 protein binds to Ribonucleotides (PMID 30528433)
- RBM26 protein binds to Ribonucleotides (PMID 30528433)
- sodium arsenite promotes the reaction [RBM26 protein binds to Ribonucleotides] (PMID 30528433)
- RBM27 protein binds to Ribonucleotides (PMID 30528433)
- RBM28 protein binds to Ribonucleotides (PMID 30528433)
- RBM3 protein binds to Ribonucleotides (PMID 30528433)
- RBM33 protein binds to Ribonucleotides (PMID 30528433)
- RBM34 protein binds to Ribonucleotides (PMID 30528433)
- RBM38 protein binds to Ribonucleotides (PMID 30528433)
- RBM39 protein binds to Ribonucleotides (PMID 30528433)
- RBM4 protein binds to Ribonucleotides (PMID 30528433)
- RBM41 protein binds to Ribonucleotides (PMID 30528433)
- RBM42 protein binds to Ribonucleotides (PMID 30528433)
- RBM45 protein binds to Ribonucleotides (PMID 30528433)
- RBM47 protein binds to Ribonucleotides (PMID 30528433)
- RBM4B protein binds to Ribonucleotides (PMID 30528433)
- RBM5 protein binds to Ribonucleotides (PMID 30528433)
- RBM6 protein binds to Ribonucleotides (PMID 30528433)
- RBM7 protein binds to Ribonucleotides (PMID 30528433)
- RBM8A protein binds to Ribonucleotides (PMID 30528433)
- RBMS1 protein binds to Ribonucleotides (PMID 30528433)
- RBMS2 protein binds to Ribonucleotides (PMID 30528433)
- RBMX protein binds to Ribonucleotides (PMID 30528433)
- RBMX2 protein binds to Ribonucleotides (PMID 30528433)
- RBMXL1 protein binds to Ribonucleotides (PMID 30528433)
- RBPMS protein binds to Ribonucleotides (PMID 30528433)
- RBPMS2 protein binds to Ribonucleotides (PMID 30528433)
- RC3H1 protein binds to Ribonucleotides (PMID 30528433)
- RC3H2 protein binds to Ribonucleotides (PMID 30528433)
- RCC1 protein binds to Ribonucleotides (PMID 30528433)
- RCC1L protein binds to Ribonucleotides (PMID 30528433)
- RCC2 protein binds to Ribonucleotides (PMID 30528433)
- RCL1 protein binds to Ribonucleotides (PMID 30528433)
- RCN2 protein binds to Ribonucleotides (PMID 30528433)
- RDX protein binds to Ribonucleotides (PMID 30528433)
- RECQL protein binds to Ribonucleotides (PMID 30528433)
- RETSAT protein binds to Ribonucleotides (PMID 30528433)
- REXO4 protein binds to Ribonucleotides (PMID 30528433)
- RFC1 protein binds to Ribonucleotides (PMID 30528433)
- RIF1 protein binds to Ribonucleotides (PMID 30528433)
- RIOK1 protein binds to Ribonucleotides (PMID 30528433)
- RIOK2 protein binds to Ribonucleotides (PMID 30528433)
- RIOK3 protein binds to Ribonucleotides (PMID 30528433)
- RIOX2 protein binds to Ribonucleotides (PMID 30528433)
- RMP24 protein binds to Ribonucleotides (PMID 30528433)
- RMP64 protein binds to Ribonucleotides (PMID 30528433)
- RNF111 protein binds to Ribonucleotides (PMID 30528433)
- RNF213 protein binds to Ribonucleotides (PMID 30528433)
- RNH1 protein binds to Ribonucleotides (PMID 30528433)
- RNMT protein binds to Ribonucleotides (PMID 30528433)
- RPA1 protein binds to Ribonucleotides (PMID 30528433)
- RPF1 protein binds to Ribonucleotides (PMID 30528433)
- RPF2 protein binds to Ribonucleotides (PMID 30528433)
- RPL10 protein binds to Ribonucleotides (PMID 30528433)
- RPL10A protein binds to Ribonucleotides (PMID 30528433)
- RPL11 protein binds to Ribonucleotides (PMID 30528433)
- RPL12 protein binds to Ribonucleotides (PMID 30528433)
- RPL13 protein binds to Ribonucleotides (PMID 30528433)
- RPL13A protein binds to Ribonucleotides (PMID 30528433)
- RPL14 protein binds to Ribonucleotides (PMID 30528433)
- RPL15 protein binds to Ribonucleotides (PMID 30528433)
- RPL17 protein binds to Ribonucleotides (PMID 30528433)
- RPL18 protein binds to Ribonucleotides (PMID 30528433)
- RPL18A protein binds to Ribonucleotides (PMID 30528433)
- RPL19 protein binds to Ribonucleotides (PMID 30528433)
- RPL21 protein binds to Ribonucleotides (PMID 30528433)
- RPL22 protein binds to Ribonucleotides (PMID 30528433)
- RPL22L1 protein binds to Ribonucleotides (PMID 30528433)
- RPL23 protein binds to Ribonucleotides (PMID 30528433)
- RPL23A protein binds to Ribonucleotides (PMID 30528433)
- RPL24 protein binds to Ribonucleotides (PMID 30528433)
- sodium arsenite inhibits the reaction [RPL24 protein binds to Ribonucleotides] (PMID 30528433)
- RPL26 protein binds to Ribonucleotides (PMID 30528433)
- RPL26L1 protein binds to Ribonucleotides (PMID 30528433)
- RPL27 protein binds to Ribonucleotides (PMID 30528433)
- RPL27A protein binds to Ribonucleotides (PMID 30528433)
- RPL28 protein binds to Ribonucleotides (PMID 30528433)
- RPL29 protein binds to Ribonucleotides (PMID 30528433)
- RPL3 protein binds to Ribonucleotides (PMID 30528433)
- RPL30 protein binds to Ribonucleotides (PMID 30528433)
- RPL31 protein binds to Ribonucleotides (PMID 30528433)
- RPL32 protein binds to Ribonucleotides (PMID 30528433)
- RPL34 protein binds to Ribonucleotides (PMID 30528433)
- RPL35 protein binds to Ribonucleotides (PMID 30528433)
- RPL35A protein binds to Ribonucleotides (PMID 30528433)
- RPL36 protein binds to Ribonucleotides (PMID 30528433)
- RPL36A protein binds to Ribonucleotides (PMID 30528433)
- RPL37 protein binds to Ribonucleotides (PMID 30528433)
- RPL37A protein binds to Ribonucleotides (PMID 30528433)
- RPL38 protein binds to Ribonucleotides (PMID 30528433)
- RPL4 protein binds to Ribonucleotides (PMID 30528433)
- RPL5 protein binds to Ribonucleotides (PMID 30528433)
- sodium arsenite inhibits the reaction [RPL5 protein binds to Ribonucleotides] (PMID 30528433)
- RPL6 protein binds to Ribonucleotides (PMID 30528433)
- RPL7 protein binds to Ribonucleotides (PMID 30528433)
- RPL7A protein binds to Ribonucleotides (PMID 30528433)
- RPL7L1 protein binds to Ribonucleotides (PMID 30528433)
- RPL8 protein binds to Ribonucleotides (PMID 30528433)
- RPL9 protein binds to Ribonucleotides (PMID 30528433)
- RPLP0 protein binds to Ribonucleotides (PMID 30528433)
- RPLP2 protein binds to Ribonucleotides (PMID 30528433)
- sodium arsenite inhibits the reaction [RPLP2 protein binds to Ribonucleotides] (PMID 30528433)
- RPN1 protein binds to Ribonucleotides (PMID 30528433)
- RPN2 protein binds to Ribonucleotides (PMID 30528433)
- RPP25 protein binds to Ribonucleotides (PMID 30528433)
- RPP25L protein binds to Ribonucleotides (PMID 30528433)
- RPP30 protein binds to Ribonucleotides (PMID 30528433)
- RPP38 protein binds to Ribonucleotides (PMID 30528433)
- RPP40 protein binds to Ribonucleotides (PMID 30528433)
- RPRD2 protein binds to Ribonucleotides (PMID 30528433)
- RPS10 protein binds to Ribonucleotides (PMID 30528433)
- RPS11 protein binds to Ribonucleotides (PMID 30528433)
- sodium arsenite inhibits the reaction [RPS11 protein binds to Ribonucleotides] (PMID 30528433)
- RPS12 protein binds to Ribonucleotides (PMID 30528433)
- sodium arsenite inhibits the reaction [RPS12 protein binds to Ribonucleotides] (PMID 30528433)
- RPS13 protein binds to Ribonucleotides (PMID 30528433)
- RPS14 protein binds to Ribonucleotides (PMID 30528433)
- sodium arsenite inhibits the reaction [RPS14 protein binds to Ribonucleotides] (PMID 30528433)
- RPS15 protein binds to Ribonucleotides (PMID 30528433)
- RPS15A protein binds to Ribonucleotides (PMID 30528433)
- RPS16 protein binds to Ribonucleotides (PMID 30528433)
- RPS17 protein binds to Ribonucleotides (PMID 30528433)
- RPS18 protein binds to Ribonucleotides (PMID 30528433)
- RPS19 protein binds to Ribonucleotides (PMID 30528433)
- RPS19BP1 protein binds to Ribonucleotides (PMID 30528433)
- RPS2 protein binds to Ribonucleotides (PMID 30528433)
- sodium arsenite inhibits the reaction [RPS2 protein binds to Ribonucleotides] (PMID 30528433)
- RPS20 protein binds to Ribonucleotides (PMID 30528433)
- RPS21 protein binds to Ribonucleotides (PMID 30528433)
- RPS23 protein binds to Ribonucleotides (PMID 30528433)
- RPS24 protein binds to Ribonucleotides (PMID 30528433)
- sodium arsenite inhibits the reaction [RPS24 protein binds to Ribonucleotides] (PMID 30528433)
- RPS25 protein binds to Ribonucleotides (PMID 30528433)
- RPS26 protein binds to Ribonucleotides (PMID 30528433)
- sodium arsenite inhibits the reaction [RPS26 protein binds to Ribonucleotides] (PMID 30528433)
- RPS27 protein binds to Ribonucleotides (PMID 30528433)
- RPS27L protein binds to Ribonucleotides (PMID 30528433)
- RPS28 protein binds to Ribonucleotides (PMID 30528433)
- sodium arsenite inhibits the reaction [RPS28 protein binds to Ribonucleotides] (PMID 30528433)
- RPS3 protein binds to Ribonucleotides (PMID 30528433)
- sodium arsenite inhibits the reaction [RPS3 protein binds to Ribonucleotides] (PMID 30528433)
- RPS3A protein binds to Ribonucleotides (PMID 30528433)
- RPS4X protein binds to Ribonucleotides (PMID 30528433)
- RPS5 protein binds to Ribonucleotides (PMID 30528433)
- RPS6 protein binds to Ribonucleotides (PMID 30528433)
- RPS7 protein binds to Ribonucleotides (PMID 30528433)
- RPS8 protein binds to Ribonucleotides (PMID 30528433)
- RPS9 protein binds to Ribonucleotides (PMID 30528433)
- RPSA protein binds to Ribonucleotides (PMID 30528433)
- sodium arsenite inhibits the reaction [RPSA protein binds to Ribonucleotides] (PMID 30528433)
- RPUSD3 protein binds to Ribonucleotides (PMID 30528433)
- RPUSD4 protein binds to Ribonucleotides (PMID 30528433)
- RRBP1 protein binds to Ribonucleotides (PMID 30528433)
- RRM2 protein binds to Ribonucleotides (PMID 30528433)
- RRP1 protein binds to Ribonucleotides (PMID 30528433)
- RRP12 protein binds to Ribonucleotides (PMID 30528433)
- RRP15 protein binds to Ribonucleotides (PMID 30528433)
